Organism: Escherichia coli K-12 MG1655
Source: RegulonDB 14.5
Location: 2241810-2243652, reverse strand
Promoter sequences: the transcription start is the capital letter

Genes in order:
1. folE (b2153): GTP cyclohydrolase 1
2. yeiB (b2152): DUF418 domain-containing protein YeiB

Transcription units:
- folE, yeiB, from promoter folEp (sigma70), start -196 from folE, sequence cgtggctccttgttgtgttgtttgcaatttcttcatcataccgtttattcaatgtgctgtGagtaactttcacttccgtat; repressed by MetJ-SAM, FnrS, SgrS. Weak evidence.

Operon: folE-yeiB
